sn-glycerol 3-phosphate anaerobic respiration

Organism: Escherichia coli K-12 MG1655
Source: EcoCyc 27.1

Reactions in order:
1. an ubiquinone + sn-glycerol 3-phosphate [in] => an ubiquinol + glycerone phosphate [in] (EC 1.1.5.3; RXN0-5260; location: inner membrane (sensu Gram-negative Bacteria))
   enzyme: aerobic glycerol 3-phosphate dehydrogenase, encoded by glpD (b3426); cofactors: FAD; activated by small regulatory membrane protein AzuC; inhibited by glycerone phosphate (competitive), 3-phospho-D-glycerate (competitive), D-glyceraldehyde 3-phosphate (competitive), 2-phosphoglycolate (competitive), 2-phospho-D-glycerate (competitive), phosphoenolpyruvate (competitive); Km sn-glycerol 3-phosphate 11400 µM, sn-glycerol 3-phosphate 4300 µM; evidence: experimental, PMID 18296637, 4557172, 340460
2. an ubiquinol + 2 oxidized [NapC protein] [out] => an ubiquinone + 2 H+ [out] + 2 reduced [NapC protein] [out] (EC 7.1.1.8; RXN-18584; location: inner membrane (sensu Gram-negative Bacteria))
   enzyme: ubiquinol—[NapC cytochrome] reductase, encoded by napH (b2204) + napG (b2205); evidence: experimental, PMID 11967083, 14674886
3. 2 reduced [NapC protein] [out] + 2 H+ [out] + nitrate [out] => 2 oxidized [NapC protein] [out] + H2O [out] + nitrite [out] (EC 1.9.6.1; NITRATE-REDUCTASE-CYTOCHROME-RXN; location: inner membrane (sensu Gram-negative Bacteria))
   enzyme: nitrate reductase (cytochrome), encoded by napA (b2206) + napB (b2203); cofactors: heme c, [4Fe-4S] iron-sulfur cluster, bis(guanylyl molybdopterin cofactor); evidence: experimental, PMID 8830238, 10548536, 11967083

Genes (5): glpD, napH, napG, napA, napB

Identifier: PWY0-1584
Synonyms: periplasmic glycerol-3-phosphate to nitrate electron transfer; nitrate reduction X (dissimilatory, periplasmic)
Pathway class: Anaerobic Respiration; Electron Transfer; Nitrate Reduction
Evidence: experimental
References: PMID 11844760, 10548536
